Reaction catalysed:
- L-quinate + NADP(+) = 3-dehydroquinate + NADPH + H(+)
- L-quinate + NAD(+) = 3-dehydroquinate + NADH + H(+)
- shikimate + NADP(+) = 3-dehydroshikimate + NADPH + H(+)
- shikimate + NAD(+) = 3-dehydroshikimate + NADH + H(+)
Rhea reactions: shikimate + NADP(+) = 3-dehydroshikimate + NADPH + H(+) (RHEA:17737); shikimate + NAD(+) = 3-dehydroshikimate + NADH + H(+) (RHEA:17741); L-quinate + NADP(+) = 3-dehydroquinate + NADPH + H(+) (RHEA:18425); L-quinate + NAD(+) = 3-dehydroquinate + NADH + H(+) (RHEA:22364)
Pathways recorded on its proteins:
- Metabolic intermediate biosynthesis; chorismate biosynthesis; chorismate from D-erythrose 4-phosphate and phosphoenolpyruvate (37)

Swiss-Prot proteins (37 in 37 organisms):
- Escherichia coli (strain 55989 / EAEC): ydiB (B7L5P4)
- Escherichia coli (strain ATCC 8739 / DSM 1576 / NBRC 3972 / NCIMB 8545 / WDCM 00012 / Crooks): ydiB (B1IQ64)
- Escherichia coli (strain K12 / DH10B): ydiB (B1XG00)
- Escherichia coli (strain K12 / MC4100 / BW2952): ydiB (C4ZYF4)
- Escherichia coli (strain K12): ydiB (P0A6D5)
- Escherichia coli (strain SE11): ydiB (B6IBD2)
- Escherichia coli (strain SMS-3-5 / SECEC): ydiB (B1LE44)
- Escherichia coli (strain UTI89 / UPEC): ydiB (Q1RBA4)
- Escherichia coli O127:H6 (strain E2348/69 / EPEC): ydiB (B7US31)
- Escherichia coli O139:H28 (strain E24377A / ETEC): ydiB (A7ZMF7)
- Escherichia coli O157:H7: ydiB (Q8X5Y4)
- Escherichia coli O157:H7 (strain EC4115 / EHEC): ydiB (B5YPX9)
- Escherichia coli O17:K52:H18 (strain UMN026 / ExPEC): ydiB (B7N528)
- Escherichia coli O1:K1 / APEC: ydiB (A1ABM9)
- Escherichia coli O45:K1 (strain S88 / ExPEC): ydiB (B7MAQ2)
- Escherichia coli O6:H1 (strain CFT073 / ATCC 700928 / UPEC): ydiB (P0A6D6)
- Escherichia coli O6:K15:H31 (strain 536 / UPEC): ydiB (Q0THD7)
- Escherichia coli O7:K1 (strain IAI39 / ExPEC): ydiB (B7NTU4)
- Escherichia coli O8 (strain IAI1): ydiB (B7M0P8)
- Escherichia coli O81 (strain ED1a): ydiB (B7MVG8)
- Escherichia coli O9:H4 (strain HS): ydiB (A8A0N8)
- Salmonella agona (strain SL483): ydiB (B5F7D6)
- Salmonella choleraesuis (strain SC-B67): ydiB (Q57PS7)
- Salmonella dublin (strain CT_02021853): ydiB (B5FJ81)
- Salmonella enteritidis PT4 (strain P125109): ydiB (B5QVU2)
- Salmonella gallinarum (strain 287/91 / NCTC 13346): ydiB (B5RAU7)
- Salmonella heidelberg (strain SL476): ydiB (B4TGJ7)
- Salmonella newport (strain SL254): ydiB (B4T4Q4)
- Salmonella paratyphi B (strain ATCC BAA-1250 / SPB7): ydiB (A9N158)
- Salmonella schwarzengrund (strain CVM19633): ydiB (B4TUS3)
- Salmonella typhimurium (strain LT2 / SGSC1412 / ATCC 700720): ydiB (Q8ZPR4)
- Shigella boydii serotype 18 (strain CDC 3083-94 / BS512): ydiB (B2U2J6)
- Shigella boydii serotype 4 (strain Sb227): ydiB (P0C2L9)
- Shigella dysenteriae serotype 1 (strain Sd197): ydiB (Q32GE1)
- Shigella flexneri: ydiB (Q83RA2)
- Shigella flexneri serotype 5b (strain 8401): ydiB (Q0T479)
- Shigella sonnei (strain Ss046): ydiB (Q3Z246)

This is EC 1.1.1.282, quinate/shikimate dehydrogenase [NAD(P)(+)].
Other names: quinate/shikimate dehydrogenase
Class: Oxidoreductases (EC 1.-.-.-) > Acting on the CH-OH group of donors (EC 1.1.-.-) > With NAD(+) or NADP(+) as acceptor (EC 1.1.1.-)
Comments:
- This is the second shikimate dehydrogenase enzyme found in Escherichia coli.
- It can use both quinate and shikimate as substrates and either NAD(+) or NADP(+) as acceptor.
- The low catalytic efficiency with both quinate and shikimate suggests that neither may be the physiological substrate. cf. EC 1.1.1.24, EC 1.1.1.25, and EC 1.1.5.8.
